Text mining of the figure suggests these Homo sapiens genes: FADD, TRADD, TRAF2, RIPK1, ECSIT, BAX

Caption: Signaling pathway.
Paper: The Anti-Inflammatory Effect of Feiyangchangweiyan Capsule and Its Main Components on Pelvic Inflammatory Disease in Rats via the Regulation of the NF-κB and BAX/BCL-2 Pathway. Yao Li, et al. Evid Based Complement Alternat Med. 2019;2019:9585727. PMC6595388, Figure 7
Pathway figure: Signaling pathway
